# Almitrine Drug Metabolism Action Pathway (PW145431)

Organism: Homo sapiens
Category: Drug Action

## Compounds and other labels in the diagram
Almitrine